beta-D-glucosyl-(1<->1)-sphing-4-enine + H2O = sphing-4-enine + D-glucose
Rhea reaction RHEA:59288

Left side:
- beta-D-glucosyl-(1<->1)-sphing-4-enine [β-D-glucosylsphingosine(1+)]: CHEBI:83992; formula C24H48NO7, charge 1; SMILES CCCCCCCCCCCCC/C=C/[C@@H](O)[C@@H]([NH3+])CO[C@@H]1O[C@H](CO)[C@@H](O)[C@H](O)[C@H]1O
- H2O [water]: CHEBI:15377; formula H2O, charge 0; SMILES O
Right side:
- sphing-4-enine [sphingosine(1+)]: CHEBI:57756; formula C18H38NO2, charge 1; SMILES CCCCCCCCCCCCC/C=C/[C@@H](O)[C@@H]([NH3+])CO
- D-glucose [D-glucopyranose]: CHEBI:4167; formula C6H12O6, charge 0; SMILES OC[C@H]1OC(O)[C@H](O)[C@@H](O)[C@@H]1O
Reaction SMILES (left to right): CCCCCCCCCCCCC/C=C/[C@@H](O)[C@@H]([NH3+])CO[C@@H]1O[C@H](CO)[C@@H](O)[C@H](O)[C@H]1O.[H]O[H]>>CCCCCCCCCCCCC/C=C/[C@@H](O)[C@@H]([NH3+])CO.OC[C@H]1OC(O)[C@H](O)[C@@H](O)[C@@H]1O
Status: approved, chemically balanced.

Enzymes curated in Swiss-Prot (3 proteins, 3 organisms):
- Homo sapiens (Human): GBA3, Cytosolic beta-glucosidase (Q9H227; physiological direction left-to-right; experimental; PMID:17595169)
- Cavia porcellus (Guinea pig): Gba3, Cytosolic beta-glucosidase (P97265; physiological direction left-to-right; by similarity)
- Pongo abelii (Sumatran orangutan) (Pongo pygmaeus abelii): GBA3, Cytosolic beta-glucosidase (Q5RF65; physiological direction left-to-right; by similarity)

Literature: PMID:17595169
